MNXR168176: 23S rRNA pseudouridine(2605) synthase

Reaction: uridine(2605) in 23S rRNA (MNXM1089899) = pseudouridine(2605) in 23S rRNA (MNXM1089900)
Not balanced or not checked.
Compounds:
- uridine(2605) in 23S rRNA (MNXM1089899; rheaG:10095)
- pseudouridine(2605) in 23S rRNA (MNXM1089900; rheaG:10096)
EC numbers: 5.4.99.22 (23S rRNA pseudouridine(2605) synthase)

The same reaction in each source database:
- Rhea 42520: uridine(2605) in 23S rRNA = pseudouridine(2605) in 23S rRNA
